Organism: Burkholderia glumae BGR1
Source: RegPrecise 3
Regulator type: Transcription factor
Size: 1 genes in 1 operons
Method: comparative genomics reconstruction; positions are relative to the first gene's start codon

Regulated operons:
- COG697. Site: ATCTGTACGGC-(7)-TCAGTACAGTT-(6)-AATTGTGCTGC at -116 (score 15.1). Genes: COG697 (bglu_2g04000): Permease of the drug/metabolite transporter (DMT) superfamily, COG697(RhaT).

Regulon: Bamb_4265 regulon
Regulator family: GntR/MocR
Regulator locus tag: bglu_2g04010
Regulog: Bamb_4265 - Burkholderia
